sdcbp (ZFIN:ZDB-GENE-081104-57)
GO-CAM causal activity model. Organism: Danio rerio.

Annotated activities:
- sdcbp has syndecan binding [PMID 22399807]